S-allylcysteine
Rattus norvegicus, Comparative Toxicogenomics Database, MeSH C065299

S-allylcysteine results in increased expression of protein:
- Cyp3a2 (PMID 16000231)

Interactions in context:
- [S-allylcysteine co-treated with Lycopene] inhibits the reaction [[Methylnitronitrosoguanidine co-treated with Sodium Chloride] results in increased expression of BCL2 protein] (PMID 16030430)
- S-allylcysteine inhibits the reaction [[Methylnitronitrosoguanidine co-treated with Sodium Chloride] results in increased expression of BCL2 protein] (PMID 16030430)
- S-allylcysteine inhibits the reaction [[Methylnitronitrosoguanidine co-treated with Sodium Chloride] results in decreased expression of BCL2L11 protein] (PMID 16030430)
- [S-allylcysteine co-treated with Lycopene] inhibits the reaction [[Methylnitronitrosoguanidine co-treated with Sodium Chloride] results in decreased expression of CASP3 protein] (PMID 16030430)
- [S-allylcysteine co-treated with Lycopene] inhibits the reaction [[Methylnitronitrosoguanidine co-treated with Sodium Chloride] results in decreased expression of CASP8 protein] (PMID 16030430)
- S-allylcysteine inhibits the reaction [[Methylnitronitrosoguanidine co-treated with Sodium Chloride] results in decreased expression of CASP8 protein] (PMID 16030430)
- S-allylcysteine inhibits the reaction [Cyclosporine results in decreased activity of CAT protein] (PMID 19391111)
- S-allylcysteine inhibits the reaction [Potassium Dichromate results in decreased activity of CAT protein] (PMID 18548744)
- S-allylcysteine inhibits the reaction [[Potassium Dichromate results in increased abundance of chromium hexavalent ion] which results in decreased activity of CAT protein] (PMID 28988497)
- S-allylcysteine inhibits the reaction [Streptozocin results in decreased expression of CAT protein] (PMID 20951120)
- S-allylcysteine inhibits the reaction [Isoproterenol results in increased expression of CTSD mRNA] (PMID 17182065)
- S-allylcysteine inhibits the reaction [[Potassium Dichromate results in increased abundance of chromium hexavalent ion] which results in increased activity of CTSD protein] (PMID 28988497)
- S-allylcysteine inhibits the reaction [Isoproterenol results in increased expression of GAL mRNA] (PMID 17182065)
- S-allylcysteine inhibits the reaction [[Potassium Dichromate results in increased abundance of chromium hexavalent ion] which results in increased activity of GLB1 protein] (PMID 28988497)
- S-allylcysteine inhibits the reaction [Cyclosporine results in increased activity of GPT protein] (PMID 19391111)
- S-allylcysteine inhibits the reaction [[Potassium Dichromate results in increased abundance of chromium hexavalent ion] which results in increased activity of GPT protein] (PMID 28988497)
- S-allylcysteine inhibits the reaction [Cyclosporine results in decreased activity of GSR protein] (PMID 19391111)
- S-allylcysteine inhibits the reaction [Isoproterenol results in decreased activity of GSR protein] (PMID 16757080)
- S-allylcysteine inhibits the reaction [[Potassium Dichromate results in increased abundance of chromium hexavalent ion] which results in decreased activity of GSR protein] (PMID 28988497)
- S-allylcysteine inhibits the reaction [Isoproterenol results in increased expression of GUSB mRNA] (PMID 17182065)
- S-allylcysteine inhibits the reaction [[Potassium Dichromate results in increased abundance of chromium hexavalent ion] which results in increased activity of GUSB protein] (PMID 28988497)
- S-allylcysteine inhibits the reaction [Streptozocin results in decreased secretion of INS1 protein] (PMID 20951120)
- S-allylcysteine inhibits the reaction [Cyclosporine results in increased expression of MMP2 protein] (PMID 19391111)
- S-allylcysteine promotes the reaction [Potassium Dichromate results in increased expression of NFE2L2 protein] (PMID 18548744)
- S-allylcysteine inhibits the reaction [Carbon Tetrachloride results in increased expression of NOS2] (PMID 16614485)
- S-allylcysteine inhibits the reaction [Cyclosporine results in increased expression of NOS2 protein] (PMID 19391111)
- S-allylcysteine inhibits the reaction [[Potassium Dichromate results in increased abundance of chromium hexavalent ion] which results in increased expression of NOS2 protein] (PMID 28988497)
- S-allylcysteine inhibits the reaction [Isoproterenol results in decreased expression of OGDH mRNA] (PMID 17182065)
- S-allylcysteine inhibits the reaction [Cyclosporine results in increased expression of RELA protein] (PMID 19391111)
- S-allylcysteine inhibits the reaction [[Potassium Dichromate results in increased abundance of chromium hexavalent ion] which results in increased expression of RELA protein] (PMID 28988497)
- S-allylcysteine inhibits the reaction [Carbon Tetrachloride results in increased expression of TGFB1 protein] (PMID 16614485)
- S-allylcysteine inhibits the reaction [[Potassium Dichromate results in increased abundance of chromium hexavalent ion] which results in increased expression of TNF protein] (PMID 28988497)

Effects on cell and tissue processes:
- S-allylcysteine inhibits the reaction [Cyclosporine results in increased acid phosphatase activity], in Serum (PMID 19391111)
- S-allylcysteine inhibits the reaction [[Potassium Dichromate results in increased abundance of chromium hexavalent ion] which results in increased acid phosphatase activity], in Serum (PMID 28988497)
- S-allylcysteine inhibits the reaction [Cyclosporine results in increased alkaline phosphatase activity], in Serum (PMID 19391111)
- S-allylcysteine inhibits the reaction [[Potassium Dichromate results in increased abundance of chromium hexavalent ion] which results in increased alkaline phosphatase activity], in Serum (PMID 28988497)
- S-allylcysteine inhibits the reaction [Cyclosporine affects creatinine metabolic process], in Serum (PMID 19391111)
- S-allylcysteine inhibits the reaction [Cyclosporine results in decreased glutathione biosynthetic process], in Kidney (PMID 19391111)
- S-allylcysteine inhibits the reaction [[[Potassium Dichromate results in increased abundance of chromium hexavalent ion] which affects glutathione metabolic process] which results in decreased abundance of Glutathione] (PMID 28988497)
- S-allylcysteine inhibits the reaction [Cyclosporine results in decreased glutathione peroxidase activity], in Kidney (PMID 19391111)
- S-allylcysteine inhibits the reaction [[Potassium Dichromate results in increased abundance of chromium hexavalent ion] which results in decreased glutathione peroxidase activity] (PMID 28988497)
- S-allylcysteine inhibits the reaction [[Potassium Dichromate results in increased abundance of chromium hexavalent ion] which results in increased lactate dehydrogenase activity], in Serum (PMID 28988497)
- S-allylcysteine inhibits the reaction [Cyclosporine results in decreased L-ascorbic acid biosynthetic process], in Kidney (PMID 19391111)
- S-allylcysteine inhibits the reaction [Cyclosporine results in increased L-aspartate:2-oxoglutarate aminotransferase activity], in Serum (PMID 19391111)
- S-allylcysteine inhibits the reaction [[Potassium Dichromate results in increased abundance of chromium hexavalent ion] which results in increased L-aspartate:2-oxoglutarate aminotransferase activity], in Serum (PMID 28988497)
- S-allylcysteine inhibits the reaction [Cyclosporine results in increased lipid catabolic process], in Kidney (PMID 19391111)
- S-allylcysteine inhibits the reaction [[[Potassium Dichromate results in increased abundance of chromium hexavalent ion] which affects lipid catabolic process] which results in increased abundance of Malondialdehyde], in Cerebellum (PMID 28988497)
- S-allylcysteine inhibits the reaction [[Potassium Dichromate results in increased abundance of chromium hexavalent ion] which results in increased necrotic cell death], in Liver (PMID 28988497)
- S-allylcysteine inhibits the reaction [Cyclosporine results in decreased superoxide dismutase activity], in Kidney (PMID 19391111)
- S-allylcysteine inhibits the reaction [[Potassium Dichromate results in increased abundance of chromium hexavalent ion] which results in decreased superoxide dismutase activity] (PMID 28988497)
- S-allylcysteine inhibits the reaction [Cyclosporine results in increased urate transport], in Serum (PMID 19391111)
- S-allylcysteine inhibits the reaction [Cyclosporine results in increased urea transport], in Serum (PMID 19391111)
- S-allylcysteine inhibits the reaction [Cyclosporine results in decreased vitamin E biosynthetic process], in Kidney (PMID 19391111)
